Gut dysbiosis causes epithelial inflammation
Gut Microbiota, Its Role in Induction of Alzheimer’s Disease Pathology, and Possible Therapeutic Interventions: Special Focus on Anthocyanins. Muhammad Sohail Khan, et al. Cells. 2020 Apr;9(4):853. PMC7226756, F5

Gut dysbiosis causes epithelial inflammation. When harmful, particularly E. coli, Gram-negative bacteria secrete lipopolysaccharides that activate the TLR4 pathway and later on cause intestinal-wall and epithelial inflammation. This lipopolysaccharide not only activates the TLR4 signaling pathway, but also microglial and astrocyte cells in the gut, that then secrete proinflammatory cytokines. These proinflammatory cytokines later gain entry to the bloodstream via a leaky gut. This serum LPS then disrupts the blood–brain-barrier (BBB) and enters the brain, where it reactivates microglia, and various inflammatory and amyloid genic pathways.

Possible Homo sapiens genes, matched automatically to the figure's text: TLR4, IRF6, NFKB1, NFKB2, REL, RELA, RELB
